Possible Mus musculus genes, matched automatically to the figure's text: Cdk6, Cdk4, dp

Caption: (A) Rb regulates multiple cellular processes, including cell cycle progression, apoptosis, DNA replication and repair, cellular differentiation and senescence. Rb binds to and represses E2F/DP transcription factor complexes. During the G1/S phase transition, Rb phosphorylation by cyclin-dependent kinases (CDKs) results in dissociation of Rb from E2F/DP complexes. The derepressed E2F/DP complexes are free to initiate transcription of S phase-specific genes, thus allowing cell cycle progression. (B) NS5B interacts with Rb in the cytoplasm of HCV-infected cells, and recruits the E3-ubiquitin ligase E6AP to facilitate ubiquitylation of Rb. (C) Ubiquitylation targets Rb for proteasome mediated degradation. Loss of Rb results in dysregulation of the many processes that Rb controls. For example, the unscheduled activation of E2F/DP-dependent gene expression can compromise cell cycle checkpoints that guard against chromosomal instability as well as induce p53-dependent apoptosis.
Paper: Is Hepatitis C Virus Carcinogenic?. Stanley M. Lemon, et al. Gastroenterology. ;142(6):1274-1278. PMC4422399, F1
Pathway figure: Is Hepatitis C Virus Carcinogenic?
